Cysteine Metabolism in Saccharomyces cerevisiae
Subsystem of Herrgård2008_MetabolicNetwork_Yeast (BioModels MODEL0072364382), a genome-scale metabolic model of Saccharomyces cerevisiae. It holds 12 reactions.

1. 2-hydroxybutyrate cotransport with proton
   2-Hydroxybutyrate [extracellular] + H+ [extracellular] <=> 2-Hydroxybutyrate [cytoplasm] + H+ [cytoplasm]

2. 2-Hydroxybutyrate:NAD+ oxidoreductase
   2-Hydroxybutyrate + NAD+ <=> 2-Oxobutanoate + H+ + NADH  (cytoplasm)

3. sulfate adenylyltransferase, EC 2.7.7.4
   ATP + H+ + Sulfate <=> Adenosine 5'-phosphosulfate + Diphosphate  (cytoplasm)
   Evidence: PMID 197388

4. adenylyl-sulfate kinase, EC 2.7.1.25
   Adenosine 5'-phosphosulfate + ATP <=> ADP + H+ + 3'-Phosphoadenylyl sulfate  (cytoplasm)
   Evidence: PMID 1654509

5. phosphoadenylyl-sulfate reductase (thioredoxin), EC 1.8.4.8
   3'-Phosphoadenylyl sulfate + Reduced thioredoxin <=> 2 H+ + Adenosine 3',5'-bisphosphate + Sulfite + Oxidized thioredoxin  (cytoplasm)
   Evidence: PMID 2203779

6. 3',5'-bisphosphate nucleotidase, EC 3.1.3.7
   H2O + Adenosine 3',5'-bisphosphate <=> AMP + Phosphate  (cytoplasm)
   Evidence: PMID 7809627

7. phosphoadenylyl-sulfate reductase (thioredoxin), EC 1.8.4.8
   3'-Phosphoadenylyl sulfate + Reduced thioredoxin <=> 2 H+ + Adenosine 3',5'-bisphosphate + Sulfite + Oxidized thioredoxin  (cytoplasm)
   Evidence: PMID 2203779

8. sulfite reductase (NADPH2), EC 1.8.1.2
   3 H2O + Hydrogen sulfide + 3 NADP+ <=> 5 H+ + 3 NADPH + Sulfite  (cytoplasm)
   Evidence: PMID 9003798

9. sulfite reductase (NADPH2), EC 1.8.1.2
   3 H2O + Hydrogen sulfide + 3 NADP+ <=> 5 H+ + 3 NADPH + Sulfite  (cytoplasm)
   Evidence: PMID 9003798

10. sulfate adenylyltransferase (ADP), EC 2.7.7.53
   ADP + H+ + Sulfate <=> Adenosine 5'-phosphosulfate + Phosphate  (cytoplasm)
   Evidence: PMID 2556364

11. serine O-acetyltransferase
   Acetyl-CoA + L-Serine <=> O-Acetyl-L-serine + CoA  (cytoplasm)
   Evidence: PMID 8335636

12. cysteine synthase, EC 2.5.1.47
   O-Acetyl-L-serine + Hydrogen sulfide <=> Acetate + L-Cysteine + H+  (cytoplasm)
   Evidence: PMID 10592175